Class: voltage-gated ion channel

Ligands:
Approved drug: gabapentin (activator, activation, selective; pEC50 8.7; human; PMID 30021858)
Approved drug: retigabine (activator, non-selective; pEC50 5.0; human; PMID 11890900)
Approved drug: zinc pyrithione (activator; pEC50 5.0; human; PMID 17435769)
(S)-N-[1-(3-morpholin-4-yl-phenyl)-ethyl]-3-phenyl-acrylamide (activator; human; PMID 16904708)
flindokalner (activator; pEC50 5.6; human; PMID 11890900)
retigabine derivative 10g (activator, selective; pEC50 6.0; human; PMID 30655942)
tetraethylammonium (channel blocker; pIC50 1.1-1.5; human; PMID 10787416, 10816588)
XE991 (inhibitor, family selective; pIC50 4.2; human; PMID 10816588)
linopirdine (inhibitor, non-selective; pKd 4.8; human; PMID 10787416)

Target: Kv7.5
Family: Voltage-gated potassium channels (Kv)
Genes: human KCNQ5; mouse Kcnq5; rat Kcnq5